A KEGG ortholog group

Functional classification
* KEGG Orthology (KO) > Brite Hierarchies > Protein families: signaling and cellular processes > Ion channels
* Ion channels > Voltage-gated cation channels > Potassium channel, voltage-gated (Kv)

This ortholog is potassium voltage-gated channel Shaker-related subfamily A member 7.
KEGG ortholog K04880
Symbol: KCNA7, KV1.7

Genes in model organisms
* Homo sapiens (human): KCNA7
* Mus musculus (house mouse): Kcna7
* Rattus norvegicus (rat): Kcna7
* Danio rerio (zebrafish): kcna7

Cross-references
* GO: 0005249
* TC: 1.A.1.2

References
* Finol-Urdaneta RK et al. Block of Kv1.7 potassium currents increases glucose-stimulated insulin secretion. EMBO Mol Med 4:424-34 (2012) doi:10.1002/emmm.201200218
* Bardien-Kruger S et al. Characterisation of the human voltage-gated potassium channel gene, KCNA7, a candidate gene for inherited cardiac disorders, and its exclusion as cause of progressive familial heart block I (PFHBI). Eur J Hum Genet 10:36-43 (2002) doi:10.1038/sj.ejhg.5200739
